Organism: Xanthomonas citri pv. citri (strain 306)

Sub-pathway: (S)-tetrahydrodipicolinate from L-aspartate
Step 3 of 4: 4-hydroxy-tetrahydrodipicolinate synthase, gene dapA (XAC1760), UniProt Q8PLN5, EC 4.3.3.7
  L-aspartate 4-semialdehyde + pyruvate = (2S,4S)-4-hydroxy-2,3,4,5-tetrahydrodipicolinate + H2O + H(+) [RHEA:34171]
  Location: Cytoplasm
  Evidence for the pathway: by sequence model
Step 4 of 4: 4-hydroxy-tetrahydrodipicolinate reductase, gene dapB (XAC1860), UniProt Q8PLE0, EC 1.17.1.8
  (S)-2,3,4,5-tetrahydrodipicolinate + NAD(+) + H2O = (2S,4S)-4-hydroxy-2,3,4,5-tetrahydrodipicolinate + NADH + H(+) [RHEA:35323]
  (S)-2,3,4,5-tetrahydrodipicolinate + NADP(+) + H2O = (2S,4S)-4-hydroxy-2,3,4,5-tetrahydrodipicolinate + NADPH + H(+) [RHEA:35331]
  Location: Cytoplasm
  Evidence for the pathway: by sequence model

Sub-pathway: LL-2,6-diaminopimelate from (S)-tetrahydrodipicolinate (succinylase route)
Step 3 of 3: Succinyl-diaminopimelate desuccinylase, gene dapE (XAC1432), UniProt Q8PMJ5, EC 3.5.1.18
  N-succinyl-(2S,6S)-2,6-diaminopimelate + H2O = (2S,6S)-2,6-diaminopimelate + succinate [RHEA:22608]
  Cofactors: Zn(2+), Co(2+)
  Function: Catalyzes the hydrolysis of N-succinyl-L,L-diaminopimelic acid (SDAP), forming succinate and LL-2,6-diaminopimelate (DAP), an intermediate involved in the bacterial biosynthesis of lysine and meso-diaminopimelic acid, an essential component of bacterial cell walls.
  Evidence for the pathway: by sequence model

Sub-pathway: DL-2,6-diaminopimelate from LL-2,6-diaminopimelate
Step 1 of 1: Diaminopimelate epimerase, gene dapF (XAC0634), UniProt Q8PPQ1, EC 5.1.1.7
  (2S,6S)-2,6-diaminopimelate = meso-2,6-diaminopimelate [RHEA:15393]
  Location: Cytoplasm
  Function: Catalyzes the stereoinversion of LL-2,6-diaminopimelate (L,L-DAP) to meso-diaminopimelate (meso-DAP), a precursor of L-lysine and an essential component of the bacterial peptidoglycan.
  Evidence for the pathway: by sequence model

Pathway: L-lysine biosynthesis via DAP pathway (amino-acid biosynthesis) in Xanthomonas citri pv. citri (strain 306).
